Reaction: NADH + H(+) + benzoate + O2 = (1R,6S)-1,6-dihydroxycyclohexa-2,4-diene-1-carboxylate + NAD(+)
Mass and charge balanced.
Compounds:
- NADH (MNXM10; chebi:57945), C21H27N7O14P2, charge -2, SMILES NC(=O)C1=CN([C@@H]2O[C@H](COP(=O)([O-])OP(=O)([O-])OC[C@H]3O[C@@H](N4C=NC5=C4N=CN=C5N)[C@H](O)[C@@H]3O)[C@@H](O)[C@H]2O)C=CC1
- H(+) (MNXM1; mnx:PROTON), H, charge 1, SMILES [H+]
- benzoate (MNXM217; chebi:16150), C7H5O2, charge -1, SMILES O=C([O-])C1=CC=CC=C1
- O2 (MNXM735438; chebi:15379), O2, charge 0, SMILES O=O
- (1R,6S)-1,6-dihydroxycyclohexa-2,4-diene-1-carboxylate (MNXM729371; chebi:60129), C7H7O4, charge -1, SMILES O=C([O-])[C@@]1(O)C=CC=C[C@@H]1O
- NAD(+) (MNXM8; chebi:57540), C21H26N7O14P2, charge -1, SMILES NC(=O)C1=CC=C[N+]([C@@H]2O[C@H](COP(=O)([O-])OP(=O)([O-])OC[C@H]3O[C@@H](N4C=NC5=C4N=CN=C5N)[C@H](O)[C@@H]3O)[C@@H](O)[C@H]2O)=C1

The same reaction in each source database:
- KEGG: Benzoate + NADH + H+ + Oxygen <=> (1R,6S)-1,6-Dihydroxycyclohexa-2,4-diene-1-carboxylate + NAD+
- KEGG: Benzoate + NADH + H+ + Oxygen <=> 1,6-Dihydroxycyclohexa-2,4-diene-1-carboxylate + NAD+
- MetaCyc: benzoate + NADH + H+ + dioxygen => 3,5-cyclohexadiene-1,2-diol-1-carboxylate + NAD+
- Rhea: benzoate + NADH + O2 + H(+) = (1R,6S)-1,6-dihydroxycyclohexa-2,4-diene-1-carboxylate + NAD(+)
- ModelSEED: NADH + O2 + H+ + Benzoate = NAD + cis-1,2-dihydroxybenzoate
- ModelSEED: NADH + O2 + H+ + Benzoate = NAD + 1,2-Dihydroxycyclohexa-3,5-diene-1-carboxylate
- VMH: O2 + h + Nicotinamide adenine dinucleotide - reduced + benzoate => Nicotinamide adenine dinucleotide + cis-1,2-dihydroxycyclohexa-3,5-diene-1-carboxylate

Names: benzoate,NADH:oxygen oxidoreductase (1,2-hydroxylating); R05621; benzoate 1,2-dioxygenase; benzoate dioxygenase; benzoate hydroxylase; benzoate,NADH:oxygen oxidoreductase (1,2-hydroxylating, decarboxylating) [incorrect]; benzoic hydroxylase; R07188
EC numbers: 1.14.12.10 (benzoate 1,2-dioxygenase)
Source identifiers: KEGG R05621, KEGG R07188, MetaCyc BENZOATE-12-DIOXYGENASE-RXN, Rhea 12633, ModelSEED rxn03897, ModelSEED rxn04969, VMH BZ12DOX
MetaNetX MNXR149782
